Organism: Arabidopsis thaliana
Source: PlantRegMap

Targets (145):
- AT1G01930, zinc finger protein-like protein: ChIP-seq (seedling)
- CLPP5 (AT1G02560), nuclear encoded CLP protease 5: ChIP-seq (seedling)
- AT1G03030, P-loop containing nucleoside triphosphate hydrolases superfamily protein: ChIP-seq (seedling)
- AT1G06200, Peptidase S24/S26A/S26B/S26C family protein: ChIP-seq (seedling)
- AT1G06210, ENTH/VHS/GAT family protein: ChIP-seq (seedling)
- AT1G06475, uncharacterized protein: ChIP-seq (seedling)
- GAT1_2.1 (AT1G15040), Class I glutamine amidotransferase-like superfamily protein: ChIP-seq (seedling)
- GA3OX1 (AT1G15550), gibberellin 3-oxidase 1: ChIP-seq (seedling)
- WAKL2 (AT1G16130), wall associated kinase-like 2: ChIP-seq (seedling)
- AT1G17080, Ribosomal protein L18ae family: ChIP-seq (seedling)
- AT1G21380, Target of Myb protein 1: ChIP-seq (seedling)
- AT1G22180, Sec14p-like phosphatidylinositol transfer family protein: ChIP-seq (seedling)
- AT1G22850, SNARE associated Golgi protein family: ChIP-seq (seedling)
- AT1G27350, Ribosome associated membrane protein RAMP4: ChIP-seq (seedling)
- AT1G28760, guanosine-3',5'-bis (diphosphate) 3'-pyrophosphohydrolase, putative (DUF2215): ChIP-seq (seedling)
- COR413IM1 (AT1G29395), COLD REGULATED 314 INNER MEMBRANE 1: ChIP-seq (seedling)
- AT1G29500, SAUR-like auxin-responsive protein family: ChIP-seq (seedling)
- AT1G30090, Galactose oxidase/kelch repeat superfamily protein: ChIP-seq (seedling)
- AT1G30700, FAD-binding Berberine family protein: ChIP-seq (seedling)
- AT1G31040, PLATZ transcription factor family protein: ChIP-seq (seedling)
- PUT1 (AT1G31820), Amino acid permease family protein: ChIP-seq (seedling)
- AT1G33420, RING/FYVE/PHD zinc finger superfamily protein: ChIP-seq (seedling)
- AT1G33490, E3 ubiquitin-protein ligase: ChIP-seq (seedling)
- GF14 PHI (AT1G35160), GF14 protein phi chain: ChIP-seq (seedling)
- PUP11 (AT1G44750), purine permease 11: ChIP-seq (seedling)
- AT1G48550, Vacuolar protein sorting-associated protein 26: ChIP-seq (seedling)
- AT1G58170, Disease resistance-responsive (dirigent-like protein) family protein: ChIP-seq (seedling)
- AT1G60970, SNARE-like superfamily protein: ChIP-seq (seedling)
- SPPL2 (AT1G63690), SIGNAL PEPTIDE PEPTIDASE-LIKE 2: ChIP-seq (seedling)
- AT1G67365, ncRNA: ChIP-seq (seedling)
- FH8 (AT1G70140), formin 8: ChIP-seq (seedling)
- SARD1 (AT1G73805), Calmodulin binding protein-like protein: ChIP-seq (seedling)
- AT1G75460, ATP-dependent protease La (LON) domain protein: ChIP-seq (seedling)
- AT1G75490, Integrase-type DNA-binding superfamily protein: ChIP-seq (seedling)
- LZF1 (AT1G78600), light-regulated zinc finger protein 1: ChIP-seq (seedling)
- AT1G78720, SecY protein transport family protein: ChIP-seq (seedling)
- RHA2B (AT2G01150), RING-H2 finger protein 2B: ChIP-seq (seedling)
- PP2-B10 (AT2G02360), phloem protein 2-B10: ChIP-seq (seedling)
- AT2G02370, SNARE associated Golgi protein family: ChIP-seq (seedling)
- AT2G18310, tRNA-Asn: ChIP-seq (seedling)
- AT2G20480, uncharacterized protein: ChIP-seq (seedling)
- AT2G21187, ncRNA: ChIP-seq (seedling)
- AT2G22200, Integrase-type DNA-binding superfamily protein: ChIP-seq (seedling)
- AGP17 (AT2G23130), arabinogalactan protein 17: ChIP-seq (seedling)
- PD1 (AT2G27820), prephenate dehydratase 1: ChIP-seq (seedling)
- AT2G30990, arginine N-methyltransferase, putative (DUF688): ChIP-seq (seedling)
- LYK5 (AT2G33580), Protein kinase superfamily protein: ChIP-seq (seedling)
- AT2G33855, uncharacterized protein: ChIP-seq (seedling)
- AT2G35840, Sucrose-6F-phosphate phosphohydrolase family protein: ChIP-seq (seedling)
- JAL22 (AT2G39310), jacalin-related lectin 22: ChIP-seq (seedling)
- AT2G42485, ncRNA: ChIP-seq (seedling)
- AT2G45520, coiled-coil protein: ChIP-seq (seedling)
- AT2G45530, RING/U-box superfamily protein: ChIP-seq (seedling)
- RKF3 (AT2G48010), receptor-like kinase in in flowers 3: ChIP-seq (seedling)
- AT3G01060, lysine-tRNA ligase: ChIP-seq (seedling)
- AT3G09860, actin T1-like protein: ChIP-seq (seedling)
- AT3G10040, sequence-specific DNA binding transcription factor: ChIP-seq (seedling)
- AT3G11800, Expp1 protein: ChIP-seq (seedling)
- TBL1 (AT3G12060), trichome birefringence-like protein (DUF828): ChIP-seq (seedling)
- SAP5 (AT3G12630), A20/AN1-like zinc finger family protein: ChIP-seq (seedling)
- AT3G13857, uncharacterized protein: ChIP-seq (seedling)
- AT3G14100, RNA-binding (RRM/RBD/RNP motifs) family protein: ChIP-seq (seedling)
- AT3G15280, uncharacterized protein: ChIP-seq (seedling)
- AT3G19340, aminopeptidase (DUF3754): ChIP-seq (seedling)
- AT3G19540, glutamyl-tRNA (Gln) amidotransferase subunit A (DUF620): ChIP-seq (seedling)
- PMZ (AT3G28210), zinc finger (AN1-like) family protein: ChIP-seq (seedling)
- AT3G44326, F-box family protein: ChIP-seq (seedling)
- HERK1 (AT3G46290), hercules receptor kinase 1: ChIP-seq (seedling)
- CRR2 (AT3G46790), Tetratricopeptide repeat (TPR)-like superfamily protein: ChIP-seq (seedling)
- NAC062 (AT3G49530), NAC domain containing protein 62: ChIP-seq (seedling)
- PSBO2 (AT3G50820), photosystem II subunit O-2: ChIP-seq (seedling)
- STV1 (AT3G53020), Ribosomal protein L24e family protein: ChIP-seq (seedling)
- BZIP61 (AT3G58120), Basic-leucine zipper (bZIP) transcription factor family protein: ChIP-seq (seedling)
- AT3G59068, ncRNA: ChIP-seq (seedling)
- AT3G60520, zinc ion-binding protein: ChIP-seq (seedling)
- FLA10 (AT3G60900), FASCICLIN-like arabinogalactan-protein 10: ChIP-seq (seedling)
- BRH1 (AT3G61460), brassinosteroid-responsive RING-H2: ChIP-seq (seedling)
- TBL6 (AT3G62390), TRICHOME BIREFRINGENCE-LIKE 6: ChIP-seq (seedling)
- AT3G62400, cytochrome C oxidase subunit: ChIP-seq (seedling)
- ABCC14 (AT3G62700), multidrug resistance-associated protein 10: ChIP-seq (seedling)
- AT4G00520, Acyl-CoA thioesterase family protein: ChIP-seq (seedling)
- AT4G01760, Cysteine/Histidine-rich C1 domain family protein: ChIP-seq (seedling)
- PSAD-1 (AT4G02770), photosystem I subunit D-1: ChIP-seq (seedling)
- AT4G03115, Mitochondrial substrate carrier family protein: ChIP-seq (seedling)
- AT4G14310, Transducin/WD40 repeat-like superfamily protein: ChIP-seq (seedling)
- AT4G15240, glycosyltransferase (DUF604): ChIP-seq (seedling)
- AT4G19620, uncharacterized protein: ChIP-seq (seedling)
- AT4G19985, Acyl-CoA N-acyltransferases (NAT) superfamily protein: ChIP-seq (seedling)
- AT4G20030, RNA-binding (RRM/RBD/RNP motifs) family protein: ChIP-seq (seedling)
- FBS2 (AT4G21510), F-box family protein: ChIP-seq (seedling)
- AT4G22850, SNARE associated Golgi protein family: ChIP-seq (seedling)
- SIC (AT4G24500), hydroxyproline-rich glycoprotein family protein: ChIP-seq (seedling)
- CBF2 (AT4G25470), C-repeat/DRE binding factor 2: ChIP-seq (seedling)
- MSH3 (AT4G25540), homolog of DNA mismatch repair protein MSH3: ChIP-seq (seedling)
- AT4G26480, RNA-binding KH domain-containing protein: ChIP-seq (seedling)
- AT4G27880, Protein with RING/U-box and TRAF-like domain: ChIP-seq (seedling)
- NAC074 (AT4G28530), NAC domain containing protein 74: ChIP-seq (seedling)
- FAD6 (AT4G30950), fatty acid desaturase 6: ChIP-seq (seedling)
- AT4G31050, Biotin/lipoate A/B protein ligase family: ChIP-seq (seedling)
- AT4G31240, protein kinase C-like zinc finger protein: ChIP-seq (seedling)
- AT4G31248, ncRNA: ChIP-seq (seedling)
- ALDH3F1 (AT4G36250), aldehyde dehydrogenase 3F1: ChIP-seq (seedling)
- AT4G37220, Cold acclimation protein WCOR413 family: ChIP-seq (seedling)
- AT4G38010, Pentatricopeptide repeat (PPR-like) superfamily protein: ChIP-seq (seedling)
- AT4G39230, NmrA-like negative transcriptional regulator family protein: ChIP-seq (seedling)
- AT4G40080, ENTH/ANTH/VHS superfamily protein: ChIP-seq (seedling)
- AT5G03010, Galactose oxidase/kelch repeat superfamily protein: ChIP-seq (seedling)
- BHLH101 (AT5G04150), basic helix-loop-helix (bHLH) DNA-binding superfamily protein: ChIP-seq (seedling)
- AT5G05220, uncharacterized protein: ChIP-seq (seedling)
- AT5G08750, RING/FYVE/PHD zinc finger superfamily protein: ChIP-seq (seedling)
- AT5G15810, tRNA (guanine(26)-N(2))-dimethyltransferase: ChIP-seq (seedling)
- PSRP6 (AT5G17870), plastid-specific 50S ribosomal protein 6: ChIP-seq (seedling)
- TUA5 (AT5G19780), tubulin alpha-5: ChIP-seq (seedling)
- AT5G22608, uncharacterized protein: ChIP-seq (seedling)
- CYP714A1 (AT5G24910), cytochrome P450, family 714, subfamily A, polypeptide 1: ChIP-seq (seedling)
- MIR156f (AT5G26147), ncRNA: ChIP-seq (seedling)
- BIP1 (AT5G28540), heat shock protein 70 (Hsp 70) family protein: ChIP-seq (seedling)
- AT5G28740, Tetratricopeptide repeat (TPR)-like superfamily protein: ChIP-seq (seedling)
- AT5G37350, Serine/threonine-protein kinase Rio1: ChIP-seq (seedling)
- TIP2;3 (AT5G47450), tonoplast intrinsic protein 2;3: ChIP-seq (seedling)
- AT5G48040, Ubiquitin carboxyl-terminal hydrolase family protein: ChIP-seq (seedling)
- AT5G51780, basic helix-loop-helix (bHLH) DNA-binding superfamily protein: ChIP-seq (seedling)
- AT5G53270, Seed maturation protein: ChIP-seq (seedling)
- MAMI (AT5G54110), membrane-associated mannitol-induced: ChIP-seq (seedling)
- TIL (AT5G58070), temperature-induced lipocalin: ChIP-seq (seedling)
- TTL (AT5G58220), transthyretin-like protein: ChIP-seq (seedling)
- LecRK-I.9 (AT5G60300), Concanavalin A-like lectin protein kinase family protein: ChIP-seq (seedling)
- PIF7 (AT5G61270), phytochrome-interacting factor7: ChIP-seq (seedling)
- RSW3 (AT5G63840), Glycosyl hydrolases family 31 protein: ChIP-seq (seedling)
- AT5G64170, dentin sialophosphoprotein-like protein: ChIP-seq (seedling)
- AT5G64180, tropomyosin: ChIP-seq (seedling)
- AT5G65910, BSD domain-containing protein: ChIP-seq (seedling)
- IRX14-L (AT5G67230), Nucleotide-diphospho-sugar transferases superfamily protein: ChIP-seq (seedling)
- ARLA1D (AT5G67560), ADP-ribosylation factor-like A1D: ChIP-seq (seedling)
- AT1G26270, Phosphatidylinositol 3- and 4-kinase family protein: ChIP-seq (seedling), FunTFBS, motif, motif_CE
- SK19 (AT2G03160), SKP1-like 19: ChIP-seq (seedling), motif
- AT2G36940: ChIP-seq (seedling), motif
- SAUR28 (AT3G03830), SAUR-like auxin-responsive protein family: ChIP-seq (seedling), motif
- AT3G07090, PPPDE putative thiol peptidase family protein: ChIP-seq (seedling), motif
- RABB1a (AT4G17160), RAB GTPase homolog B1A: ChIP-seq (seedling), motif
- PRR7 (AT5G02810), pseudo-response regulator 7: ChIP-seq (seedling), motif
- Cpn60beta3 (AT5G56500), TCP-1/cpn60 chaperonin family protein: ChIP-seq (seedling), motif
- AT5G54940, Translation initiation factor SUI1 family protein: ChIP-seq (seedling), motif, motif_CE
- AT1G09421, ncRNA: ChIP-seq (seedling), motif, motif_DGF (seedling)
- AT1G29250, Alba DNA/RNA-binding protein: ChIP-seq (seedling), motif, motif_DGF (seedling)

Regulon: HSFA6A regulon
Regulator gene: AT5G43840, heat shock transcription factor A6A
